PHF5A (PHD finger protein 5A)
Signalling relations curated in SPIKE. Organism: Homo sapiens.

- Member of: U2 snRNP (complex)
- Interacts with: SF3A2 [PMID 17332742]